WW domain-containing oxidoreductase (WWOX) interaction partners and signaling pathways in the nervous system
Neurological Disorders Associated with WWOX Germline Mutations—A Comprehensive Overview. Ehud Banne, et al. Cells. 2021 Apr;10(4):824. PMC8067556, F1

WW domain-containing oxidoreductase (WWOX) interaction partners and signaling pathways in the nervous system. WWOX protein–protein interactions and signaling in the nervous system involves: I. The Wnt/β-catenin signaling pathway, where WWOX negatively regulates this pathway through interaction with Dishevelled (Dvl) proteins and/or glycogen synthase kinase-3 β (GSK-3β). WWOX deficiency has been shown to be associated with increased nuclear β-catenin activity. II. WWOX has been also shown to modulate the transforming growth factor-β (TGF-β) signaling pathway through regulation of the SMAD proteins and the trafficking protein particle complex 6AΔ (TPC6AΔ). In the absence of WWOX, the SMAD/co-SMAD complex is inhibited, and TPC6AΔ and anti-apoptotic factor 1 (TIAF1) aggregate in the mitochondria, contributing to CNS pathologies. III. WWOX could also modulate the receptor tyrosine kinase (RTK) and c-Jun N-terminal kinase (JNK) signaling pathways to regulate tau phosphorylation and the formation of neurofibrillary tangles (NFT). Other abbreviations used: APC, adenomatosis polyposis; CKIα, casein kinase Iα; TCF/LEF, T-cell factor/lymphoid enhancing factor; ROS, reactive oxygen species; ASK1, apoptosis signal-regulating kinase 1; MKK4/7, mitogen-activated kinase kinase 4/7; RAF, rapidly accelerated fibrosarcoma; MEK: mitogen-activated protein Kinase; ERK, extracellular signal-regulated kinase. Figure was created via BioRender.

Automatic matches of the figure's words to Homo sapiens gene names (unchecked): WWOX, SMAD3, SMAD2, SMAD4, APC, CTNNB1
Automatic matches of the figure's words to Mus musculus gene names (unchecked): Wwox, ras, Smad3, Smad2, Smad4, Apc, Ctnnb1
